Organism: Canis simensis (Ethiopian wolf) (Simenia simensis)

Member: Cytochrome c oxidase subunit 1, gene MT-CO1, UniProt Q33375, EC 7.1.1.9
  4 Fe(II)-[cytochrome c] + O2 + 8 H(+)(in) => 4 Fe(III)-[cytochrome c] + 2 H2O + 4 H(+)(out) [RHEA:11436]
  Cofactors: heme, Cu cation
  Location: Mitochondrion inner membrane; Multi-pass membrane protein
  Evidence for the pathway: by similarity

Pathway: oxidative phosphorylation (energy metabolism) in Canis simensis (Ethiopian wolf) (Simenia simensis).
